SEMA4
Organism: Homo sapiens
Source: CellChatDB complex, pathway

Members (8):
CD72, PLXNB1, PLXNB2, PLXNB3, SEMA4A, SEMA4C, SEMA4D, SEMA4G